Cbp/p300-interacting transactivator 2 (gene CITED2, UniProt A1YFU7, HMDBP14530)

Organism: Saguinus labiatus
Specific function: Transcriptional coactivator of the p300/CBP-mediated transcription complex. Acts as a bridge, linking TFAP2 transcription factors and the p300/CBP transcriptional coactivator complex in order to stimulate TFAP2-mediated transcriptional activation. Positively regulates TGF-beta signaling through its association with the SMAD/p300/CBP-mediated transcriptional coactivator complex. Stimulates the peroxisome proliferator-activated receptors PPARA transcriptional activity. Enhances estrogen-dependent transactivation mediated by estrogen receptors. Acts also as a transcriptional corepressor; interferes with the binding of the transcription factors HIF1A or STAT2 and the p300/CBP transcriptional coactivator complex. Participates in sex determination and early gonad development by stimulating transcription activation of SRY. Plays a role in controlling left-right patterning during embryogenesis; potentiates transcriptional activation of NODAL-mediated gene transcription in the left lateral plate mesoderm (LPM). Plays an essential role in differentiation of the adrenal cortex from the adrenogonadal primordium (AGP); stimulates WT1-mediated transcription activation thereby up-regulating the nuclear hormone receptor NR5A1 promoter activity. Associates with chromatin to the PITX2 P1 promoter region.
Domains: CITED (PF04487)

Associated metabolites
TGF-beta

Gene Ontology
Biological process: cell differentiation; response to hypoxia; positive regulation of transcription, DNA-dependent; response to estrogen stimulus; positive regulation of peroxisome proliferator activated receptor signaling pathway; sex determination; adrenal cortex formation; positive regulation of male gonad development; regulation of animal organ formation
Cellular component: nucleus
Molecular function: transcription coactivator activity; chromatin binding; transcription corepressor activity